A KEGG ortholog group

Name of this ortholog: DASH complex subunit DAD4
KEGG ortholog K11569
Symbol: DAD4, HSK2

[Genes in model organisms]
Saccharomyces cerevisiae (budding yeast): DAD4
Schizosaccharomyces pombe (fission yeast): dad4
